Reaction: nitrite + FMN + 2 H(+) + acetaldehyde + H2O = ethylnitronate + FMNH2 + O2
Mass and charge balanced.
Compounds:
- nitrite (MNXM107; chebi:16301), NO2, charge -1, SMILES O=N[O-]
- FMN (MNXM1364148; chebi:58210), C17H18N4O9P, charge -3, SMILES CC1=C(C)C=C2C(=C1)N=C1C(=O)[N-]C(=O)N=C1N2C[C@H](O)[C@H](O)[C@H](O)COP(=O)([O-])[O-]
- H(+) (MNXM1; mnx:PROTON), H, charge 1, SMILES [H+]
- acetaldehyde (MNXM75; chebi:15343), C2H4O, charge 0, SMILES CC=O
- H2O (WATER; mnx:WATER), H2O, charge 0, SMILES [H]O[H]
- ethylnitronate (MNXM1106041; chebi:77894), C2H5NO2, charge 0, SMILES C/C=[N+](\[O-])O
- FMNH2 (MNXM1107623; chebi:57618), C17H21N4O9P, charge -2, SMILES CC1=C(C)C=C2C(=C1)NC1=C(NC(=O)NC1=O)N2C[C@H](O)[C@H](O)[C@H](O)COP(=O)([O-])[O-]
- O2 (MNXM735438; chebi:15379), O2, charge 0, SMILES O=O

The same reaction in each source database:
- MetaCyc: aci-nitroethane + dioxygen + FMNH2 => acetaldehyde + nitrite + H2O + FMN + 2 H+
- Rhea: ethylnitronate + FMNH2 + O2 = acetaldehyde + FMN + nitrite + H2O + 2 H(+)

Names: nitronate monooxygenase
EC numbers: 1.13.12.16 (nitronate monooxygenase)
Source identifiers: MetaCyc 2-NITROPROPANE-DIOXYGENASE-RXN, Rhea 26458
MetaNetX MNXR191419
